MUC13 (Homo sapiens): relations recorded in Comparative Toxicogenomics Database

MUC13 is affected by 2,3,7,8-tetrachlorodibenzodioxine [PMID 20106945, 21632981, 33387578]; 2-palmitoylglycerol [PMID 37199045]; 5-aza-2'-deoxycytidine [PMID 21095227]; Lasiocarpine [PMID 32234424]; N(alpha)-methyl-L-tryptophan [PMID 31054353]; N-Nitrosopyrrolidine [PMID 32234424]; O-methyleugenol [PMID 32234424]; S-(1,2-dichlorovinyl)-L-cysteine [PMID 35811015]; aflatoxin B1 [PMID 21641981, 22100608]; alpha phellandrene [PMID 25075043]; aristolochic acid A [PMID 33212167]; benzo[a]pyrene [PMID 27901495, 32234424]; butanal [PMID 26079696]; casticin [PMID 27862857]; lipopolysaccharide [PMID 35811015]; paracetamol [PMID 22230336]; quercetin [PMID 21632981]; silicon dioxide [PMID 25895662]; troglitazone [PMID 21515302, 25572481]; valproic acid [PMID 29154799].